# MicroRNAs in cancer - Homo sapiens (human)
KEGG pathway hsa05206
Organism: Homo sapiens (human) (Eukaryotes > Animals > Mammals > Primates)
Class: Human Diseases > Cancer: overview

MicroRNA (miRNA) is a cluster of small non-encoding RNA molecules of 21 - 23 nucleotides in length, which controls gene expression post-transcriptionally either via the degradation of target mRNAs or the inhibition of protein translation. Using high-throughput profiling, dysregulation of miRNAs has been widely observed in different stages of cancer. The upregulation (overexpression) of specific miRNAs could lead to the repression of tumor suppressor gene expression, and conversely the downregulation of specific miRNAs could result in an increase of oncogene expression; both these situations induce subsequent malignant effects on cell proliferation, differentiation, and apoptosis that lead to tumor growth and progress. The miRNA signatures of cancer observed in various studies differ significantly. These inconsistencies occur due to the differences in the study populations and methodologies used. This pathway map shows the summarized results from various studies in 9 cancers, each of which is presented in a review article.

Interactions and regulation:
- Key: -> activation, -| inhibition, => induced expression, =| repressed expression, --- binding, -+- dissociation, ..> indirect effect, -/- lost interaction, ... state change.
- MIR602 -| RASSF1
- MIR145 -| EGFR; IRS1
- MIR17 group (MIR17, MIR18A, MIR19A, MIR19B1, MIR19B2, MIR20A, MIR92A1, MIR92A2, MIR20B, MIR18B) -| PTEN
- MIR221 -| CDKN1B
- MIR222 -| CDKN1B
- MIRLET7A1 group (MIRLET7A1, MIRLET7A2, MIRLET7A3, MIRLET7B, MIRLET7C, MIRLET7D, MIRLET7E, MIRLET7F1, MIRLET7F2, MIRLET7G, MIRLET7I, MIR98) -| KRAS; CDK6; CDC25A/CDC25B/CDC25C; HMGA2; MIR107
- MIR15A group (MIR15A, MIR15B, MIR16-1, MIR16-2) -| CCND1 group (CCND1, CCND2, CCNE1, CCNE2)
- MIR10A/MIR10B -| HOXD10
- MIR21 -| PTEN
- MIR221 -| DDIT4; BMF
- MIR224 -| PAK4; MMP9
- MIR135A1/MIR135A2/MIR135B -| APC2/APC
- MIR21 -| PDCD4
- MIR126 -| PIK3R1 group (PIK3R1, PIK3R2, PIK3R3, P3R3URF-PIK3R3)
- MIR18A/MIR18B -| KRAS
- MIR126 -| CRK/CRKL
- MIR1-1/MIR1-2 -| HDAC5/HDAC4; FOXP1; PIM1; MET
- MIR21 -| SPRY2
- MIR143 -| KRAS; DNMT3A; MAPK7
- MIR126 -| PIK3CA/PIK3CB/PIK3CD
- MIR34A/MIR34B/MIR34C -| MET
- MIR200A/MIR200B/MIR200C -| ZEB1
- MIR221 -| PTEN
- MIR222 -| PTEN
- MIR29A group (MIR29A, MIR29B1, MIR29B2, MIR29C) -| DNMT3A/DNMT3B
- MIR133A1/MIR133A2/MIR133B -| MCL1; BCL2L2
- MIR21 -| HNRNPK; TP63
- MIR124-1/MIR124-2/MIR124-3 -| CDK6
- MIR137 -| CDK6
- MIR126 -| VEGFA
- MIR122 -| SLC7A1; CCNG1; HMOX1
- MIR152 -| DNMT1
- MIR26A1/MIR26A2/MIR26B -| PTEN
- MIR34A/MIR34B/MIR34C -| CDK6
- MIR128-1/MIR128-2 -| E2F3
- MIR15A/MIR15B -| CCNE1/CCNE2
- MIR7-1/MIR7-2/MIR7-3 -| EGFR; IRS2
- MIR221 -| TIMP3
- MIR222 -| TIMP3
- MIR141 -| TGFB2
- MIR183 -| EZR
- MIR125A/MIR125B1/MIR125B2 -| EGFR
- MIR223 -| STMN1
- MIRLET7A1 group -| STAT3; MYC; CASP3; HRAS/KRAS/NRAS
- MIR21 -| RECK; TIMP3
- MIR146A/MIR146B -| MMP16
- MIR326 -| NOTCH1 group (NOTCH1, NOTCH2, NOTCH3, NOTCH4)
- MIR34A/MIR34B/MIR34C -| NOTCH1 group
- MIR128-1/MIR128-2 -| BMI1/COMMD3-BMI1
- MIR200A/MIR200B/MIR200C -| BMI1/COMMD3-BMI1; ZEB2; ZFPM2
- MIRLET7A1 group -| IGF2BP1; TRIM71
- MIR10A/MIR10B -| RASSF1; MAPK1/MAPK3; PRKCA/PRKCB/PRKCG; GRB2; FGFR3
- MIR99A/MIR99B -| FGFR3
- MIR100 -| FGFR3
- MIR29A group -| FGFR3; PDGFRA
- MIR101-1/MIR101-2 -| PLCG1/PLCG2; FGFR3
- MIR20A/MIR20B -| E2F1; E2F2; E2F3
- MIR449C/MIR449A/MIR449B -| HDAC1/HDAC2
- MIR101-1/MIR101-2 -| EZH2
- MIR23C/MIR23A/MIR23B -| GLS2/GLS
- MIR34A/MIR34B/MIR34C -| SIRT1
- MIR181A2 group (MIR181A2, MIR181B1, MIR181B2, MIR181C, MIR181A1, MIR181D) -| ATM
- MIR155 -| SOCS1
- MIR30A group (MIR30A, MIR30B, MIR30C1, MIR30C2, MIR30D, MIR30E) -| ITGB3; UBE2I
- MIR214 -| PTEN
- MIR23C/MIR23A/MIR23B -| MAPK1/MAPK3; FGFR3
- MIR125A/MIR125B1/MIR125B2 -| FGFR3; KRAS
- MIR145 -| FGFR3; PRKCA/PRKCB/PRKCG
- MIR195 -| FGFR3; RAF1; PRKCA/PRKCB/PRKCG; MAP2K1/MAP2K2; MAPK1/MAPK3; SOS1/SOS2; GRB2
- MIR7-1/MIR7-2/MIR7-3 -| PRKCA/PRKCB/PRKCG; SHC1
- MIR106A/MIR106B -| CDKN1A; E2F1
- MIR32 -| BCL2L11
- MIR15A/MIR15B -| BCL2; CCND1; WNT3/WNT3A
- MIR330 -| E2F1
- MIR373 -| CD44
- MIR520E group (MIR520E, MIR520A, MIR520B, MIR520C, MIR520G, MIR520H) -| CD44
- MIR103B1 group (MIR103B1, MIR103B2, MIR103A1, MIR103A2) -| DICER1
- MIR107 -| DICER1
- MIR335 -| SOX4; TNC group (TNC, TNN, TNR, TNXB)
- MIR146A/MIR146B -| BRCA1
- MIR20A/MIR20B -| CDKN1A
- MIR125A/MIR125B1/MIR125B2 -| ERBB2
- MIR103B1 group -| RPS6KA5; PRKCA/PRKCB/PRKCG; FGFR3
- MIR30A group -| PRKCA/PRKCB/PRKCG; PLCG1/PLCG2; PDGFA
- MIR129-1/MIR129-2 -| PRKCA/PRKCB/PRKCG; GRB2; SHC4
- MIR143 -| PRKCA/PRKCB/PRKCG; SOS1/SOS2; PDGFB; PDGFRB; RAF1
- MIR331 -| CDCA5; KIF23; ERBB2
- MIR21 -| TPM1; SERPINB5
- MIR31 -| FZD3; ITGA5; RDX; RHOA
- MIR210 -| E2F3
- MIR19A/MIR19B1/MIR19B2 -| THBS1
- MIR9-1/MIR9-2/MIR9-3 -| NFKB1
- MIR199A1/MIR199A2/MIR199B -| IKBKB; PTGS2
- MIR21 -| ATM
- MIR30A group -| ATM; TP53
- MIR21 -| MARCKS; BMPR2
- MIR146A/MIR146B -| ROCK1
- MIR205 -| ZEB2; ERBB3; PRKCE
- MIR193B -| PLAU
- MIR451A -| ABCB1
- MIR345 -| ABCC1
- MIR223 -| TP53
- MIR10A/MIR10B -| ATM; MDM2/MDM4
- MIR125A/MIR125B1/MIR125B2 -| CDKN2A; TP53
- MIR143 -| ATM; TP53
- MIR125A/MIR125B1/MIR125B2 -| BAK1
- MIR126 -| SLC45A3
- MIR17 -| VIM
- MIR7-1/MIR7-2/MIR7-3 -| ABCC1
- MIR221 -| ATM; MDM2
- MIR129-1/MIR129-2 -| MDM4; ATM

Genes:
- HDAC5 (10014): histone deacetylase 5 [K11406; EC 3.5.1.98]
- BCL2L11 (10018): BCL2 like 11 [K16341]
- MIR103B1 (100302238): microRNA 103b-1 [K16989]
- MIR103B2 (100302282): microRNA 103b-2 [K16989]
- MIR449C (100313923): microRNA 449c [K17377]
- MIR3184 (100423003): microRNA 3184 [K17376]
- MIR23C (100500809): microRNA 23c [K17165]
- COMMD3-BMI1 (100532731): COMMD3-BMI1 readthrough [K11459]
- MIR203B (100616173): microRNA 203b [K16975]
- MIR3529 (100616238): microRNA 3529 [K17365]
- MIR3591 (100616357): microRNA 3591 [K17020]
- CDK6 (1021): cyclin dependent kinase 6 [K02091; EC 2.7.11.22]
- SPRY2 (10253): sprouty RTK signaling antagonist 2 [K17383]
- CDKN1A (1026): cyclin dependent kinase inhibitor 1A [K06625]
- CDKN1B (1027): cyclin dependent kinase inhibitor 1B [K06624]
- CDKN2A (1029): cyclin dependent kinase inhibitor 2A [K06621]
- APC2 (10297): APC regulator of Wnt signaling pathway 2 [K02085]
- PAK4 (10298): p21 (RAC1) activated kinase 4 [K05734; EC 2.7.11.1]
- IGF2BP1 (10642): insulin like growth factor 2 mRNA binding protein 1 [K17391]
- P3R3URF-PIK3R3 (110117499): P3R3URF-PIK3R3 readthrough [K02649]
- RASSF1 (11186): Ras association domain family member 1 [K09850]
- CDCA5 (113130): cell division cycle associated 5 [K17390]
- EFNA4-EFNA3 (125467750): EFNA4-EFNA3 readthrough [K05462]
- TRIM71 (131405): tripartite motif containing 71 [K12035; EC 2.3.2.27]
- CREBBP (1387): CREB binding lysine acetyltransferase [K04498; EC 2.3.1.48]
- CRK (1398): CRK proto-oncogene, adaptor protein [K04438]
- CRKL (1399): CRK like proto-oncogene, adaptor protein [K04438]
- CYP1B1 (1545): cytochrome P450 family 1 subfamily B member 1 [K07410; EC 1.14.14.1]
- CYP24A1 (1591): cytochrome P450 family 24 subfamily A member 1 [K07436; EC 1.14.15.16]
- DNMT1 (1786): DNA methyltransferase 1 [K00558; EC 2.1.1.37]
- DNMT3A (1788): DNA methyltransferase 3 alpha [K00558, K17398; EC 2.1.1.37, 2.1.1.37]
- DNMT3B (1789): DNA methyltransferase 3 beta [K00558; EC 2.1.1.37]
- E2F1 (1869): E2F transcription factor 1 [K06620, K17454]
- E2F2 (1870): E2F transcription factor 2 [K09389]
- E2F3 (1871): E2F transcription factor 3 [K06620]
- EFNA1 (1942): ephrin A1 [K05462]
- EFNA2 (1943): ephrin A2 [K05462]
- EFNA3 (1944): ephrin A3 [K05462]
- EFNA4 (1945): ephrin A4 [K05462]
- EFNA5 (1946): ephrin A5 [K05462]
- EGFR (1956): epidermal growth factor receptor [K04361; EC 2.7.10.1]
- EP300 (2033): EP300 lysine acetyltransferase [K04498; EC 2.3.1.48]
- ERBB2 (2064): erb-b2 receptor tyrosine kinase 2 [K05083; EC 2.7.10.1]
- ERBB3 (2065): erb-b2 receptor tyrosine kinase 3 [K05084; EC 2.7.10.1]
- EZH2 (2146): enhancer of zeste 2 polycomb repressive complex 2 subunit [K11430; EC 2.1.1.356]
- FGFR3 (2261): fibroblast growth factor receptor 3 [K05094; EC 2.7.10.1]
- DICER1 (23405): dicer 1, ribonuclease III [K11592; EC 3.1.26.-]
- SIRT1 (23411): sirtuin 1 [K11411; EC 2.3.1.286]
- ZFPM2 (23414): zinc finger protein, FOG family member 2 [K17442]
- MTOR (2475): mechanistic target of rapamycin kinase [K07203; EC 2.7.11.1]
- ABL1 (25): ABL proto-oncogene 1, non-receptor tyrosine kinase [K06619; EC 2.7.10.2]
- FOXP1 (27086): forkhead box P1 [K23582]
- GLS2 (27165): glutaminase 2 [K01425; EC 3.5.1.2]
- PDCD4 (27250): programmed cell death 4 [K16865]
- GLS (2744): glutaminase [K01425; EC 3.5.1.2]
- GRB2 (2885): growth factor receptor bound protein 2 [K04364]
- HDAC1 (3065): histone deacetylase 1 [K06067; EC 3.5.1.98]
- HDAC2 (3066): histone deacetylase 2 [K06067; EC 3.5.1.98]
- HMOX1 (3162): heme oxygenase 1 [K00510; EC 1.14.14.18]
- HNRNPK (3190): heterogeneous nuclear ribonucleoprotein K [K12886]
- HOXD10 (3236): homeobox D10 [K09295]
- APC (324): APC regulator of Wnt signaling pathway [K02085]
- HRAS (3265): HRas proto-oncogene, GTPase [K02833]
- TNC (3371): tenascin C [K06252]
- IKBKB (3551): inhibitor of nuclear factor kappa B kinase subunit beta [K07209; EC 2.7.11.10]
- IRS1 (3667): insulin receptor substrate 1 [K16172]
- ITGA5 (3678): integrin subunit alpha 5 [K06484]
- ITGB3 (3690): integrin subunit beta 3 [K06493]
- KRAS (3845): KRAS proto-oncogene, GTPase [K07827]
- RHOA (387): ras homolog family member A [K04513]
- STMN1 (3925): stathmin 1 [K04381]
- SHC4 (399694): SHC adaptor protein 4 [K06279, K17449]
- MIRLET7A1 (406881): microRNA let-7a-1 [K16980]
- MIRLET7A2 (406882): microRNA let-7a-2 [K16980]
- MIRLET7A3 (406883): microRNA let-7a-3 [K16980]
- MIRLET7B (406884): microRNA let-7b [K16980]
- MIRLET7C (406885): microRNA let-7c [K16980]
- MIRLET7D (406886): microRNA let-7d [K16980]
- MIRLET7E (406887): microRNA let-7e [K16980]
- MIRLET7F1 (406888): microRNA let-7f-1 [K16980]
- MIRLET7F2 (406889): microRNA let-7f-2 [K16980]
- MIRLET7G (406890): microRNA let-7g [K16980]
- MIRLET7I (406891): microRNA let-7i [K16980]
- MIR100 (406892): microRNA 100 [K17041]
- MIR101-1 (406893): microRNA 101-1 [K17129]
- MIR101-2 (406894): microRNA 101-2 [K17129]
- MIR103A1 (406895): microRNA 103a-1 [K16989]
- MIR103A2 (406896): microRNA 103a-2 [K16989]
- MIR106A (406899): microRNA 106a [K17034]
- MIR106B (406900): microRNA 106b [K17034]
- MIR107 (406901): microRNA 107 [K16989, K17396]
- MIR10A (406902): microRNA 10a [K16864]
- MIR10B (406903): microRNA 10b [K16864]
- MIR1-1 (406904): microRNA 1-1 [K16972]
- MIR1-2 (406905): microRNA 1-2 [K16972]
- MIR122 (406906): microRNA 122 [K17020]
- MIR124-1 (406907): microRNA 124-1 [K17126]
- MIR124-2 (406908): microRNA 124-2 [K17126]
- MIR124-3 (406909): microRNA 124-3 [K17126]
- MIR125A (406910): microRNA 125a [K16993]
- MIR125B1 (406911): microRNA 125b-1 [K16993]
- MIR125B2 (406912): microRNA 125b-2 [K16993]
- MIR126 (406913): microRNA 126 [K16978]
- MIR128-1 (406915): microRNA 128-1 [K17130]
- MIR128-2 (406916): microRNA 128-2 [K17130]
- MIR129-1 (406917): microRNA 129-1 [K17368]
- MIR129-2 (406918): microRNA 129-2 [K17368]
- MIR133A1 (406922): microRNA 133a-1 [K16970]
- MIR133A2 (406923): microRNA 133a-2 [K16970]
- MIR135A1 (406925): microRNA 135a-1 [K17144]
- MIR135A2 (406926): microRNA 135a-2 [K17144]
- MIR137 (406928): microRNA 137 [K17369]
- MIR141 (406933): microRNA 141 [K17018]
- MIR143 (406935): microRNA 143 [K17023]
- MIR145 (406937): microRNA 145 [K16974]
- MIR146A (406938): microRNA 146a [K17012]
- MIR150 (406942): microRNA 150 [K17024]
- MIR152 (406943): microRNA 152 [K17370]
- MIR155 (406947): microRNA 155 [K17009]
- MIR15A (406948): microRNA 15a [K16986]
- MIR15B (406949): microRNA 15b [K16986]
- MIR16-1 (406950): microRNA 16-1 [K16988]
- MIR16-2 (406951): microRNA 16-2 [K16988]
- MIR17 (406952): microRNA 17 [K17002]
- MIR18A (406953): microRNA 18a [K17003]
- MIR181A2 (406954): microRNA 181a-2 [K17025]
- MIR181B1 (406955): microRNA 181b-1 [K17025]
- MIR181B2 (406956): microRNA 181b-2 [K17025]
- MIR181C (406957): microRNA 181c [K17025]
- MIR183 (406959): microRNA 183 [K17116]
- MIR192 (406967): microRNA 192 [K17131]
- MIR194-1 (406969): microRNA 194-1 [K17371]
- MIR194-2 (406970): microRNA 194-2 [K17371]
- MIR195 (406971): microRNA 195 [K17029]
- MIR199A1 (406976): microRNA 199a-1 [K17118]
- MIR199A2 (406977): microRNA 199a-2 [K17118]
- MIR199B (406978): microRNA 199b [K17118]
- MIR19A (406979): microRNA 19a [K17005]
- MIR19B1 (406980): microRNA 19b-1 [K17005]
- MIR19B2 (406981): microRNA 19b-2 [K17005]
- MIR20A (406982): microRNA 20a [K17006]
- MIR200A (406983): microRNA 200a [K17015]
- MIR200B (406984): microRNA 200b [K17015]
- MIR200C (406985): microRNA 200c [K17015]
- MIR203A (406986): microRNA 203a [K16975]
- MIR205 (406988): microRNA 205 [K17150]
- MIR206 (406989): microRNA 206 [K16973]
- MIR21 (406991): microRNA 21 [K16863]
- MIR210 (406992): microRNA 210 [K17178]
- MIR181A1 (406995): microRNA 181a-1 [K17025]
- MIR214 (406996): microRNA 214 [K17151]
- MIR215 (406997): microRNA 215 [K17167]
- MIR221 (407006): microRNA 221 [K17010]
- MIR222 (407007): microRNA 222 [K17011]
- MIR223 (407008): microRNA 223 [K17001]
- MIR224 (407009): microRNA 224 [K17042]
- MIR23A (407010): microRNA 23a [K17165]
- MIR23B (407011): microRNA 23b [K17165]
- MIR25 (407014): microRNA 25 [K17038]
- MIR26A1 (407015): microRNA 26a-1 [K16984]
- MIR26A2 (407016): microRNA 26a-2 [K16984]
- MIR26B (407017): microRNA 26b [K16984]
- MIR27A (407018): microRNA 27a [K17112]
- MIR27B (407019): microRNA 27b [K17112]
- MIR28 (407020): microRNA 28 [K17366]
- MIR29A (407021): microRNA 29a [K16995]
- MIR29B1 (407024): microRNA 29b-1 [K16995]
- MIR29B2 (407025): microRNA 29b-2 [K16995]
- MIR29C (407026): microRNA 29c [K16995]
- MIR30A (407029): microRNA 30a [K17110]
- MIR30B (407030): microRNA 30b [K17110]
- MIR30C1 (407031): microRNA 30c-1 [K17110]
- MIR30C2 (407032): microRNA 30c-2 [K17110]
- MIR30D (407033): microRNA 30d [K17110]
- MIR30E (407034): microRNA 30e [K17110]
- MIR31 (407035): microRNA 31 [K17183]
- MIR32 (407036): microRNA 32 [K17039]
- MIR34A (407040): microRNA 34a [K16982]
- MIR34B (407041): microRNA 34b [K16982]
- MIR34C (407042): microRNA 34c [K16982]
- MIR7-1 (407043): microRNA 7-1 [K17365]
- MIR7-2 (407044): microRNA 7-2 [K17365]
- MIR7-3 (407045): microRNA 7-3 [K17365]
- MIR9-1 (407046): microRNA 9-1 [K16977]
- MIR9-2 (407047): microRNA 9-2 [K16977]
- MIR92A1 (407048): microRNA 92a-1 [K17008]
- MIR92A2 (407049): microRNA 92a-2 [K17008]
- MIR9-3 (407051): microRNA 9-3 [K16977]
- MIR96 (407053): microRNA 96 [K17114]
- MIR98 (407054): microRNA 98 [K16980]
- MIR99A (407055): microRNA 99a [K17367]
- MIR99B (407056): microRNA 99b [K17367]
- MARCKS (4082): myristoylated alanine rich protein kinase C substrate [K12561]
- MCL1 (4170): MCL1 apoptosis regulator, BCL2 family member [K02539]
- MDM2 (4193): MDM2 proto-oncogene [K06643; EC 2.3.2.27]
- MDM4 (4194): MDM4 regulator of p53 [K10127]
- MET (4233): MET proto-oncogene, receptor tyrosine kinase [K05099; EC 2.7.10.1]
- MMP9 (4318): matrix metallopeptidase 9 [K01403; EC 3.4.24.35]
- MMP16 (4325): matrix metallopeptidase 16 [K07996; EC 3.4.24.-]
- ABCC1 (4363): ATP binding cassette subfamily C member 1 (ABCC1 blood group) [K05665; EC 7.6.2.3]
- MIR133B (442890): microRNA 133b [K16970]
- MIR135B (442891): microRNA 135b [K17144]
- MIR324 (442898): microRNA 324 [K17152]
- MIR326 (442900): microRNA 326 [K17372]
- MIR330 (442902): microRNA 330 [K17373]
- MIR331 (442903): microRNA 331 [K17374]
- MIR335 (442904): microRNA 335 [K17033]
- MIR342 (442909): microRNA 342 [K17132]
- MIR345 (442910): microRNA 345 [K17375]
- MIR373 (442918): microRNA 373 [K17000]
- MYC (4609): MYC proto-oncogene, bHLH transcription factor [K04377]
- ATM (472): ATM serine/threonine kinase [K04728; EC 2.7.11.1]
- NFKB1 (4790): nuclear factor kappa B subunit 1 [K02580]
- NOTCH1 (4851): notch receptor 1 [K02599]
- NOTCH2 (4853): notch receptor 2 [K02599, K20994]
- NOTCH3 (4854): notch receptor 3 [K02599, K20995]
- NOTCH4 (4855): notch receptor 4 [K02599, K20996]
- NRAS (4893): NRAS proto-oncogene, GTPase [K07828]
- MIR375 (494324): microRNA 375 [K16976]
- MIR423 (494335): microRNA 423 [K17376]
- PDGFA (5154): platelet derived growth factor subunit A [K04359]
- PDGFB (5155): platelet derived growth factor subunit B [K04359, K17386]
- PDGFRA (5156): platelet derived growth factor receptor alpha [K04363; EC 2.7.10.1]
- PDGFRB (5159): platelet derived growth factor receptor beta [K05089; EC 2.7.10.1]
- ABCB1 (5243): ATP binding cassette subfamily B member 1 [K05658; EC 7.6.2.2]
- SERPINB5 (5268): serpin family B member 5 [K10139]
- PIK3CA (5290): phosphatidylinositol-4,5-bisphosphate 3-kinase catalytic subunit alpha [K00922; EC 2.7.1.153]
- PIK3CB (5291): phosphatidylinositol-4,5-bisphosphate 3-kinase catalytic subunit beta [K00922; EC 2.7.1.153]
- PIM1 (5292): Pim-1 proto-oncogene, serine/threonine kinase [K04702; EC 2.7.11.1]
- PIK3CD (5293): phosphatidylinositol-4,5-bisphosphate 3-kinase catalytic subunit delta [K00922; EC 2.7.1.153]
- PIK3R1 (5295): phosphoinositide-3-kinase regulatory subunit 1 [K02649]
- PIK3R2 (5296): phosphoinositide-3-kinase regulatory subunit 2 [K02649]
- PLAU (5328): plasminogen activator, urokinase [K01348; EC 3.4.21.73]
- PLCG1 (5335): phospholipase C gamma 1 [K01116; EC 3.1.4.11]
- PLCG2 (5336): phospholipase C gamma 2 [K05859; EC 3.1.4.11]
- DDIT4 (54541): DNA damage inducible transcript 4 [K08270]
- MIR449A (554213): microRNA 449a [K17377]
- PRKCA (5578): protein kinase C alpha [K02677; EC 2.7.11.13]
- PRKCB (5579): protein kinase C beta [K02677, K19662; EC 2.7.11.13, 2.7.11.13]
- PRKCE (5581): protein kinase C epsilon [K18050; EC 2.7.11.13]
- PRKCG (5582): protein kinase C gamma [K02677, K19663; EC 2.7.11.13, 2.7.11.13]
- MAPK1 (5594): mitogen-activated protein kinase 1 [K04371; EC 2.7.11.24]
- MAPK3 (5595): mitogen-activated protein kinase 3 [K04371; EC 2.7.11.24]
- MAPK7 (5598): mitogen-activated protein kinase 7 [K04464; EC 2.7.11.24]
- MAP2K1 (5604): mitogen-activated protein kinase kinase 1 [K04368; EC 2.7.12.2]
- MAP2K2 (5605): mitogen-activated protein kinase kinase 2 [K04369; EC 2.7.12.2]
- PTEN (5728): phosphatase and tensin homolog [K01110; EC 3.1.3.16, 3.1.3.48, 3.1.3.67]
- MIR363 (574031): microRNA 363 [K17036]
- MIR20B (574032): microRNA 20b [K17006]
- MIR18B (574033): microRNA 18b [K17003]
- PTGS2 (5743): prostaglandin-endoperoxide synthase 2 [K11987; EC 1.14.99.1]
- MIR451A (574411): microRNA 451a [K17172]
- MIR146B (574447): microRNA 146b [K17012]
- MIR494 (574452): microRNA 494 [K17378]
- MIR193B (574455): microRNA 193b [K17148]
- MIR181D (574457): microRNA 181d [K17025]
- MIR520E (574461): microRNA 520e [K17175]
- MIR520A (574467): microRNA 520a [K17175]
- MIR520B (574473): microRNA 520b [K17175]
- MIR520C (574476): microRNA 520c [K17175]
- MIR520G (574484): microRNA 520g [K17175]
- MIR520H (574493): microRNA 520h [K17175]
- RPTOR (57521): regulatory associated protein of MTOR complex 1 [K07204]
- BAK1 (578): BCL2 antagonist/killer 1 [K14021]
- RAF1 (5894): Raf-1 proto-oncogene, serine/threonine kinase [K04366; EC 2.7.11.1]
- CCND1 (595): cyclin D1 [K04503]
- BCL2 (596): BCL2 apoptosis regulator [K02161]
- RDX (5962): radixin [K05762]
- BCL2L2 (599): BCL2 like 2 [K02163]
- ROCK1 (6093): Rho associated coiled-coil containing protein kinase 1 [K04514; EC 2.7.11.39]
- MIR483 (619552): microRNA 483 [K17137]
- TNN (63923): tenascin N [K06252]
- SHC1 (6464): SHC adaptor protein 1 [K06279]
- BMI1 (648): BMI1 proto-oncogene, polycomb ring finger [K11459]
- SLC7A1 (6541): solute carrier family 7 member 1 [K13863]
- BMPR2 (659): bone morphogenetic protein receptor type 2 [K04671; EC 2.7.11.30]
- FSCN1 (6624): fascin actin-bundling protein 1 [K23551]
- SOS1 (6654): SOS Ras/Rac guanine nucleotide exchange factor 1 [K03099]
- SOS2 (6655): SOS Ras/Rho guanine nucleotide exchange factor 2 [K03099]
- SOX4 (6659): SRY-box transcription factor 4 [K23581]
- BRCA1 (672): BRCA1 DNA repair associated [K10605; EC 2.3.2.27]
- ST14 (6768): ST14 transmembrane serine protease matriptase [K08670; EC 3.4.21.109]
- STAT3 (6774): signal transducer and activator of transcription 3 [K04692]
- MIR449B (693123): microRNA 449b [K17377]
- MIR602 (693187): microRNA 602 [K17379]
- MIR615 (693200): microRNA 615 [K17380]
- MIR625 (693210): microRNA 625 [K17381]
- ZEB1 (6935): zinc finger E-box binding homeobox 1 [K09299]
- TGFB2 (7042): transforming growth factor beta 2 [K13376]
- THBS1 (7057): thrombospondin 1 [K16857]
- TIMP3 (7078): TIMP metallopeptidase inhibitor 3 [K16866]
- TNR (7143): tenascin R [K06252]
- TNXB (7148): tenascin XB [K06252]
- TP53 (7157): tumor protein p53 [K04451]
- TPM1 (7168): tropomyosin 1 [K10373]
- UBE2I (7329): ubiquitin conjugating enzyme E2 I [K10577]
- VEGFA (7422): vascular endothelial growth factor A [K05448]
- EZR (7430): ezrin [K08007]
- VIM (7431): vimentin [K07606]
- WNT3 (7473): Wnt family member 3 [K00312]
- FZD3 (7976): frizzled class receptor 3 [K02329]
- HMGA2 (8091): high mobility group AT-hook 2 [K09283]
- CASP3 (836): caspase 3 [K02187; EC 3.4.22.56]
- RECK (8434): reversion inducing cysteine rich protein with kazal motifs [K17461]
- PIK3R3 (8503): phosphoinositide-3-kinase regulatory subunit 3 [K02649]
- SLC45A3 (85414): solute carrier family 45 member 3 [K15379]
- TP63 (8626): tumor protein p63 [K10149]
- SOCS1 (8651): suppressor of cytokine signaling 1 [K04694]
- IRS2 (8660): insulin receptor substrate 2 [K07187]
- CCND2 (894): cyclin D2 [K10151]
- WNT3A (89780): Wnt family member 3A [K00312]
- CCNE1 (898): cyclin E1 [K06626]
- CCNG1 (900): cyclin G1 [K10145]
- BMF (90427): Bcl2 modifying factor [K17460]
- CCNE2 (9134): cyclin E2 [K06626]
- RPS6KA5 (9252): ribosomal protein S6 kinase A5 [K04445; EC 2.7.11.1]
- KIF23 (9493): kinesin family member 23 [K17387]
- CD44 (960): CD44 molecule (IN blood group) [K06256]
- HDAC4 (9759): histone deacetylase 4 [K11406; EC 3.5.1.98]
- ZEB2 (9839): zinc finger E-box binding homeobox 2 [K23560]
- CDC25A (993): cell division cycle 25A [K06645; EC 3.1.3.48]
- CDC25B (994): cell division cycle 25B [K05866; EC 3.1.3.48]
- CDC25C (995): cell division cycle 25C [K05867; EC 3.1.3.48]

Drugs:
- Azacitidine (JAN/USAN/INN); Decitabine (USAN/INN); Cobomarsen (USAN/INN); Cobomarsen sodium (USAN); Tazemetostat (USAN/INN); Tazemetostat hydrobromide (JAN/USAN); Valemetostat (INN); Valemetostat tosilate (JAN); Roducitabine (USAN); Tulmimetostat (USAN/INN); Mevrometostat (USAN)

Related pathways:
- Colorectal cancer; Glioma; Prostate cancer; Bladder cancer; Small cell lung cancer; Non-small cell lung cancer

References:
- Lee YS and Dutta A. MicroRNAs in cancer. Annu Rev Pathol 4:199-227 (2009) doi:10.1146/annurev.pathol.4.110807.092222
- Babashah S and Soleimani M. The oncogenic and tumour suppressive roles of microRNAs in cancer and apoptosis. Eur J Cancer 47:1127-37 (2011) doi:10.1016/j.ejca.2011.02.008
- Garzon R et al. MicroRNAs in Cancer. Annu Rev Med 60:167-79 (2009) doi:10.1146/annurev.med.59.053006.104707
- Chen PS et al. Dysregulation of microRNAs in cancer. J Biomed Sci 19:90 (2012) doi:10.1186/1423-0127-19-90
- Ling H et al. Principles of microRNA involvement in human cancers. Chin J Cancer 30:739-48 (2011) doi:10.5732/cjc.011.10243
- Iorio MV and Croce CM. MicroRNA dysregulation in cancer: diagnostics, monitoring and therapeutics. A comprehensive review. EMBO Mol Med 4:143-59 (2012) doi:10.1002/emmm.201100209
- Sayed D and Abdellatif M. MicroRNAs in development and disease. Physiol Rev 91:827-87 (2011) doi:10.1152/physrev.00006.2010
- Wang Q et al. MicroRNAs: novel biomarkers for lung cancer diagnosis, prediction and treatment. Exp Biol Med (Maywood) 237:227-35 (2012) doi:10.1258/ebm.2011.011192
- Song JH and Meltzer SJ. MicroRNAs in pathogenesis, diagnosis, and treatment of gastroesophageal cancers. Gastroenterology 143:35-47.e2 (2012) doi:10.1053/j.gastro.2012.05.003
- Chu Y et al. MiRNA s in oesophageal squamous cancer. Neth J Med 71:69-75 (2013)
- Kan T and Meltzer SJ. MicroRNAs in Barrett's esophagus and esophageal adenocarcinoma. Curr Opin Pharmacol 9:727-32 (2009) doi:10.1016/j.coph.2009.08.009
- Smith CM et al. MicroRNAs, development of Barrett's esophagus, and progression to esophageal adenocarcinoma. World J Gastroenterol 16:531-7 (2010) doi:10.3748/wjg.v16.i5.531
- Song S and Ajani JA. The role of microRNAs in cancers of the upper gastrointestinal tract. Nat Rev Gastroenterol Hepatol 10:109-18 (2013) doi:10.1038/nrgastro.2012.210
- Liu WH et al. Role of microRNAs in hepatitis B virus replication and pathogenesis. Biochim Biophys Acta 1809:678-85 (2011) doi:10.1016/j.bbagrm.2011.04.008
- Hrasovec S and Glavac D. MicroRNAs as Novel Biomarkers in Colorectal Cancer. Front Genet 3:180 (2012) doi:10.3389/fgene.2012.00180
- Liu H. MicroRNAs in breast cancer initiation and progression. Cell Mol Life Sci 69:3587-99 (2012) doi:10.1007/s00018-012-1128-9
- Li SD et al. The role of microRNAs in ovarian cancer initiation and progression. J Cell Mol Med 14:2240-9 (2010) doi:10.1111/j.1582-4934.2010.01058.x
- Zabolotneva AA et al. Characteristic patterns of microRNA expression in human bladder cancer. Front Genet 3:310 (2012) doi:10.3389/fgene.2012.00310
- Saini S et al. Diet, microRNAs and prostate cancer. Pharm Res 27:1014-26 (2010) doi:10.1007/s11095-010-0086-x
